microRNA: hsa-miR-550b-2-5p
Species: Homo sapiens
Database: DIANA-TarBase

Experimentally supported targets (26):
CAST, PSMB2, PAPOLA, DLST, SPATA6, PIP5K1A, HADHA, MAP3K21, PJA2, TRIM2, ZFYVE27, FAM171B, SYNE2, TMED2, AFG2A, DDX3X, BRAF, PPP1R12A, ZUP1, DSP, ZBTB38, CEP290, MBNL3, EPAS1, MANBAL,
LDLRAD3
